Curated chemical-gene interactions, Comparative Toxicogenomics Database
Organism: Bos taurus

The compound results in decreased activity of protein:
- CFTR (PMID 15371258)

Compound: Glyburide (MeSH D005905)
